Reaction catalysed:
- 3-oxopropanoate + NADP(+) + CoA = malonyl-CoA + NADPH + H(+)
Rhea reactions: 3-oxopropanoate + NADP(+) + CoA = malonyl-CoA + NADPH + H(+) (RHEA:26446)
Cofactors recorded on its proteins: Mg(2+) (1), Mn(2+) (1)

Swiss-Prot proteins (2 in 2 organisms):
- Metallosphaera sedula (strain ATCC 51363 / DSM 5348 / JCM 9185 / NBRC 15509 / TH2): Msed_0709 (A4YEN2)
- Sulfurisphaera tokodaii (strain DSM 16993 / JCM 10545 / NBRC 100140 / 7) (Sulfolobus tokodaii): mcr (Q96YK1)

This is EC 1.2.1.75, malonyl CoA reductase (malonate semialdehyde-forming).
Other names: malonyl CoA reductase (NADP); NADP-dependent malonyl CoA reductase
Class: Oxidoreductases (EC 1.-.-.-) > Acting on the aldehyde or oxo group of donors (EC 1.2.-.-) > With NAD(+) or NADP(+) as acceptor (EC 1.2.1.-)
Comments:
- Catalyzes the reduction of malonyl-CoA to malonate semialdehyde, a key step in the 3-hydroxypropanoate and the 3-hydroxypropanoate/4-hydroxybutyrate cycles, autotrophic CO2 fixation pathways found in some green non-sulfur phototrophic bacteria and some thermoacidophilic archaea, respectively.
- The enzyme from Sulfolobus tokodaii has been purified, and found to contain one RNA molecule per two subunits.
- The enzyme from Chloroflexus aurantiacus is bifunctional, and also catalyzes the next reaction in the pathway, EC 1.1.1.298.
